References for The Monovalent Cation:Proton Antiporter-2 (CPA2) Family (TC 2.A.37)

Aranda-Sicilia, M.N., O. Cagnac, S. Chanroj, H. Sze, M.P. Rodríguez-Rosales, and K. Venema. (2012). Arabidopsis KEA2, a homolog of bacterial KefC, encodes a K+/H+ antiporter with a chloroplast transit peptide. Biochim. Biophys. Acta. 1818: 2362-2371.
Armbruster, U., L.R. Carrillo, K. Venema, L. Pavlovic, E. Schmidtmann, A. Kornfeld, P. Jahns, J.A. Berry, D.M. Kramer, and M.C. Jonikas. (2014). Ion antiport accelerates photosynthetic acclimation in fluctuating light environments. Nat Commun 5: 5439.
Bakker, E.P., A. Borchard, M. Michels, K. Altendorf, and A. Siebers. (1987). High-affinity potassium uptake system in Bacillus acidocaldarius showing immunological cross-reactivity with the Kdp system from Escherichia coli. J. Bacteriol. 169: 4342-4348.
Bock, K.W., D. Honys, J.M. Ward, S. Padmanaban, E.P. Nawrocki, K.D. Hirschi, D. Twell, and H. Sze. (2006). Integrating membrane transport with male gametophyte development and function through transcriptomics. Plant Physiol. 140: 1151-1168.
Booth, I.R., M.A. Jones, D. McLaggan, Y. Nikolaev, L.S. Ness, C.M. Wood, S. Miller, S. Tötemeyer, and G.P. Ferguson. (1996). Bacterial ion channels. In Transport Processes in Eukaryotic and Prokaryotic Organisms, Vol. 2 (W.N. Konings, H.R. Kaback and J.S. Lolkema, eds.), Elsevier Press, New York, pp. 693-729.
Chanroj, S., G. Wang, K. Venema, M.W. Zhang, C.F. Delwiche, and H. Sze. (2012). Conserved and diversified gene families of monovalent cation/h(+) antiporters from algae to flowering plants. Front Plant Sci 3: 25.
Chanroj, S., Y. Lu, S. Padmanaban, K. Nanatani, N. Uozumi, R. Rao, and H. Sze. (2011). Plant-specific cation/H+ exchanger 17 and its homologs are endomembrane K+ transporters with roles in protein sorting. J. Biol. Chem. 286: 33931-33941.
Chen, P., X. Hao, W. Li, X. Zhao, and Y. Huang. (2016). Mutations in the TMCO3 Gene are Associated with Cornea Guttata and Anterior Polar Cataract. Sci Rep 6: 31021.
Czerny, D.D., S. Padmanaban, A. Anishkin, K. Venema, Z. Riaz, and H. Sze. (2016). Protein architecture and core residues in unwound α-helices provide insights to the transport function of plant AtCHX17. Biochim. Biophys. Acta. 1858: 1983-1998.
Ferguson, G.P., A.W. Munro, R.M. Douglas, D. McLaggan, and I.R. Booth. (1993). Activation of potassium channels during metabolite detoxification in Escherichia coli. Mol. Microbiol. 9: 1297-1303.
Ferguson, G.P., S. Tötemeyer, M.J. MacLean, and I.R. Booth. (1998). Methylglyoxal production in bacteria: suicide or survival? Arch. Microbiol. 170: 209-219.
Ferguson, G.P., Y. Nikolaev, D. McLaggan, M. MacLean, and I.R. Booth. (1997). Survival during exposure to the electrophilic reagent N-ethylmaleimide in Escherichia coli: role of KefB and KefC potassium channels. J. Bacteriol. 179: 1007-1012.
Fujisawa, M., M. Ito, and T.A. Krulwich. (2007). Three two-component transporters with channel-like properties have monovalent cation/proton antiport activity. Proc. Natl. Acad. Sci. USA 104: 13289-13294.
Healy, J., S. Ekkerman, C. Pliotas, M. Richard, W. Bartlett, S.C. Grayer, G.M. Morris, S. Miller, I.R. Booth, S.J. Conway, and T. Rasmussen. (2014). Understanding the structural requirements for activators of the Kef bacterial potassium efflux system. Biochemistry 53: 1982-1992.
Inaba, M., A. Sakamoto, and N. Murata. (2001). Functional expression in Escherichia coli of low-affinity and high-affinity Na+(Li+)/H+ antiporters of Synechocystis. J. Bacteriol. 183: 1376-1384.
Kunz, H.H., M. Gierth, A. Herdean, M. Satoh-Cruz, D.M. Kramer, C. Spetea, and J.I. Schroeder. (2014). Plastidial transporters KEA1, -2, and -3 are essential for chloroplast osmoregulation, integrity, and pH regulation in Arabidopsis. Proc. Natl. Acad. Sci. USA 111: 7480-7485.
Lee, C., H.J. Kang, C. von Ballmoos, S. Newstead, P. Uzdavinys, D.L. Dotson, S. Iwata, O. Beckstein, A.D. Cameron, and D. Drew. (2013). A two-domain elevator mechanism for sodium/proton antiport. Nature 501: 573-577.
MacLean, M.J., L.S. Ness, G.P. Ferguson, and I.R. Booth. (1998). The role of glyoxalase I in the detoxification of methylglyoxal and in the activation of the KefB K+ efflux system in Escherichia coli. Mol. Microbiol. 27: 563-571.
Miller, S., L.S. Ness, C.M. Wood, B.C. Fox, and I.R. Booth. (2000). Identification of an ancillary protein, YabF, required for activity of the KefC glutathione-gated potassium efflux system in Escherichia coli. J. Bacteriol. 182: 6536-6540.
Miller, S., R.M. Douglas, P. Carter, and I.R. Booth. (1997). Mutations in the glutathione-gated KefC K+ efflux system of Escherichia coli that cause constitutive activation. J. Biol. Chem. 272: 24942-24947.
Munro, A.W., G.Y. Ritchie, A.J. Lamb, R.M. Douglas, and I.R. Booth. (1991). The cloning and DNA sequence of the gene for the glutathione-regulated potassium-efflux system KefC of Escherichia coli. Mol. Microbiol. 5: 607-616.
Nakamura, C., T. Kikuchi, J.G. Burgess, and T. Matsunaga. (1995). Iron-regulated expression and membrane localization of the MagA protein in Magnetospirillum sp. strain AMB-1. J. Biochem. 118: 23-27.
Ness, L.S. and I.R. Booth. (1999). Different foci for the regulation of the activity of the KefB and KefC glutathione-gated K+ efflux systems. J. Biol. Chem. 274: 9524-9530.
Radchenko, M.V., R. Waditee, S. Oshimi, M. Fukuhara, T. Takabe, and T. Nakamura. (2006). Cloning, functional expression and primary characterization of Vibrio parahaemolyticus K+/H+ antiporter genes in Escherichia coli. Mol. Microbiol. 59: 651-663.
Ramírez, J., O. Ramírez, C. Saldaña, R. Coria, and A. Peña. (1998). A Saccharomyces cerevisiae mutant lacking a K+/H+ exchanger. J. Bacteriol. 180: 5860-5865.
Reizer, J., A. Reizer, and M.H. Saier, Jr. (1992). The putative Na+/H+ antiporter (NapA) of Enterococcus hirae is homologous to the putative K+/H+ antiporter (KefC) of Escherichia coli. FEMS Microbiol. Lett. 94: 161-164.
Roosild, T.P., S. Castronovo, J. Healy, S. Miller, C. Pliotas, T. Rasmussen, W. Bartlett, S.J. Conway, and I.R. Booth. (2010). Mechanism of ligand-gated potassium efflux in bacterial pathogens. Proc. Natl. Acad. Sci. USA 107: 19784-19789.
Saier, M.H., Jr., B.H. Eng, S. Fard, J. Garg, D.A. Haggerty, W.J. Hutchinson, D.L. Jack, E.C. Lai, H.J. Liu, D.P. Nusinew, A.M. Omar, S.S. Pao, I.T. Paulsen, J.A. Quan, M. Sliwinski, T.-T. Tseng, S. Wachi, and G.B. Young. (1999). Phylogenetic characterization of novel transport protein families revealed by genome analyses. Biochim. Biophys. Acta 1422: 1-56.
Southworth, T.W., A.A. Guffanti, A. Moir, and T.A. Krulwich. (2001). GerN, an endospore germination protein of Bacillus cereus, is an Na+/H+-K+ antiporter. J. Bacteriol. 183: 5896-5903.
Stumpe, S., A. Schlösser, M. Schleyer, and E.P. Bakker. (1996). K+ circulation across the prokaryotic cell membrane: K+-uptake systems. In Transport Processes in Eukaryotic and Prokaryotic Organisms, Vol. 2 (W.N. Konings, H.R. Kaback and J.S. Lolkema, eds.), Elsevier Press, New York, pp. 473-499.
Sze, H. and S. Chanroj. (2018). Plant Endomembrane Dynamics: Studies of K/H Antiporters Provide Insights on the Effects of pH and Ion Homeostasis. Plant Physiol. 177: 875-895.
Sze, H., S. Padmanaban, F. Cellier, D. Honys, N.H. Cheng, K.W. Bock, G. Conéjéro, X. Li, D. Twell, J.M. Ward, and K.D. Hirschi. (2004). Expression patterns of a novel AtCHX gene family highlight potential roles in osmotic adjustment and K+ homeostasis in pollen development. Plant Physiol. 136: 2532-2547.
Tani, K., T. Watanabe, H. Matsuda, M. Nasu, and M. Kondo. (1996). Cloning and sequencing of the spore germination gene of Bacillus megaterium ATCC 12872: similarities to the NaH-antiporter gene of Enterococcus hirae. Microbiol. Immunol. 40: 99-105.
Tsunekawa K., Shijuku T., Hayashimoto M., Kojima Y., Onai K., Morishita M., Ishiura M., Kuroda T., Nakamura T., Kobayashi H., Sato M., Toyooka K., Matsuoka K., Omata T. and Uozumi N. (2009). Identification and characterization of the Na+/H+ antiporter Nhas3 from the thylakoid membrane of Synechocystis sp. PCC 6803. J Biol Chem. 284(24):16513-21.
Uebe, R., V. Henn, and D. Schüler. (2012). The MagA protein of Magnetospirilla is not involved in bacterial magnetite biomineralization. J. Bacteriol. 194: 1018-1023.
Uzdavinys, P., M. Coinçon, E. Nji, M. Ndi, I. Winkelmann, C. von Ballmoos, and D. Drew. (2017). Dissecting the proton transport pathway in electrogenic Na/H antiporters. Proc. Natl. Acad. Sci. USA 114: E1101-E1110.
Waser, M., D. Hess-Bienz, K. Davies, and M. Solioz. (1992). Cloning and disruption of a putative NaH-antiporter gene of Enterococcus hirae. J. Biol. Chem. 267: 5396-5400.
Wei, Y., J. Liu, Y. Ma, and T.A. Krulwich. (2007). Three putative cation/proton antiporters from the soda lake alkaliphile Alkalimonas amylolytica N10 complement an alkali-sensitive Escherichia coli mutant. Microbiology. 153: 2168-2179.
Wei, Y., T.W. Southworth, H. Kloster, M. Ito, A.A. Guffanti, A. Moir, and T.A. Krulwich. (2003). Mutational loss of a K+ and NH4+ transporter affects the growth and endospore formation of alkaliphilic Bacillus pseudofirmus OF4. J. Bacteriol. 185: 5133-5147.
Yang, L., Y. Jin, W. Huang, Q. Sun, F. Liu, and X. Huang. (2018). Full-length transcriptome sequences of ephemeral plant Arabidopsis pumila provides insight into gene expression dynamics during continuous salt stress. BMC Genomics 19: 717.
Zhao, J., N.H. Cheng, C.M. Motes, E.B. Blancaflor, M. Moore, N. Gonzales, S. Padmanaban, H. Sze, J.M. Ward, and K.D. Hirschi. (2008). AtCHX13 is a plasma membrane K+ transporter. Plant Physiol. 148: 796-807.